Organism: Metschnikowia pulcherrima (Yeast)

Member: Cyclodipeptide synthase PUL1, gene PUL1, UniProt A0A8H7GYV2, EC 6.-.-.-
  Function: Cyclodipeptide synthase; part of the PUL gene cluster that mediates the formation of pulcherrimin, a red iron-containing pigment composed of two cyclized and modified leucine molecules that acts as a siderophore, a chelator that binds iron outside the cell for subsequent uptake (PubMed:38140959, PubMed:38571591, PubMed:40719541). Two leucine molecules are cyclized by the cyclodipeptide synthase PUL1, and the resulting diketopiperazine is oxidized by the cytochrome P450 monooxygenase PUL2 to generate pulcherriminic acid (PA), which can then spontaneously bind iron to form pulcherrimin (PubMed:38140959, PubMed:38571591, PubMed:40719541).
  Evidence for the pathway: experimental (PMID:38140959, PMID:38571591, PMID:40719541)
Member: Cytochrome P450 monooxygenase PUL2, gene PUL2, UniProt A0A8H7GYW2, EC 1.-.-.-
  Cofactors: heme
  Location: Membrane; Single-pass membrane protein
  Function: Cytochrome P450 monooxygenase; part of the PUL gene cluster that mediates the formation of pulcherrimin, a red iron-containing pigment composed of two cyclized and modified leucine molecules that acts as a siderophore, a chelator that binds iron outside the cell for subsequent uptake (PubMed:38140959, PubMed:38571591, PubMed:40719541). Two leucine molecules are cyclized by the cyclodipeptide synthase PUL1, and the resulting diketopiperazine is oxidized by the cytochrome P450 monooxygenase PUL2 to generate pulcherriminic acid (PA), which can then spontaneously bind iron to form pulcherrimin (PubMed:38140959, PubMed:38571591, PubMed:40719541).
  Evidence for the pathway: experimental (PMID:38140959, PMID:38571591, PMID:40719541)

Pathway: Siderophore biosynthesis in Metschnikowia pulcherrima (Yeast).
